Peptide (cpd11608) in ModelSEED biochemistry

formula C4H6N2O3R2, charge 0, mass 132.0

KEGG C00012; BiGG pepd

Formed in:
- Taurine + (5-L-Glutamyl)-peptide <=> 5-Glutamyl-taurine + Peptide (rxn06025, EC 2.3.2.2)
- Amino acid + (5-L-Glutamyl)-peptide <=> Peptide + 5-L-Glutamyl amino acid (rxn06608, EC 2.3.2.2)
- Se-Methylselenocysteine + (5-L-Glutamyl)-peptide <=> 5-L-Glutamyl-Se-methylselenocysteine + Peptide (rxn06817, EC 2.3.2.2)
- H+ [outside] + Peptide [outside] <=> H+ [inside] + Peptide [inside] (rxn09664)
- H2O [inside] + ATP [inside] + Peptide [outside] => ADP [inside] + Phosphate [inside] + H+ [inside] + Peptide [inside] (rxn13886)
- H2O + S-Farnesyl protein <=> Peptide + Protein C-terminal S-farnesyl-L-cysteine (rxn16686, EC 3.4.22.-, 3.4.24.84)
- 3 H2O + Holo-[carboxylase] <=> Biocytin + Peptide (rxn31455)
Consumed in:
- Acetyl-CoA + Peptide <=> CoA + H+ + Nalpha-Acetylpeptide (rxn05792, EC 2.3.1.88)
- D-Glutamate + Peptide <=> D-Glutamyl-peptide (rxn06019)
- Biocytin + Peptide <=> Holo-[carboxylase] (rxn06806, EC 3.4.-.-)
- Biocytin + 2 Peptide <=> 2 H2O + Holo-[carboxylase] (rxn15498, EC 3.4.-.-)